A KEGG reference pathway (all organisms)

[Compounds]
- Krm 1657 (C14539)
- Rifamycin S (C14540)

Name of this pathway: Rifamycins
KEGG reference pathway map07023
Class: Pathway map

[Related pathways]
- Biosynthesis of ansamycins (map01051)
- Naphthalene family (map07114)

[References]
- Fukai S. [New Drugs Today (6th ed)] (In Japanese) Jiho (1995)
- David AW et al. Foye's Principles of Medicinal Chemistry (5th ed) Lippincott Williams & Wilkins (2002)
- Hardman JG et al. Goodman & Gilman's The Pharmacological Basis of Therapeutics (10th ed) McGraw-Hill (2001)
- Walter S. Drug Discovery: A History Wiley (2005)
- Saito H et al. In vitro antimycobacterial activities of newly synthesized benzoxazinorifamycins. Antimicrob Agents Chemother 35:542-7 (1991) PMID:2039206
- Heifets L et al. Development of rifapentine susceptibility tests for Mycobacterium tuberculosis. Antimicrob Agents Chemother 43:25-8 (1999) PMID:9869560
- Floss HG and Yu TW. Rifamycin-mode of action, resistance, and biosynthesis. Chem Rev 105:621-32 (2005) doi:10.1021/cr030112j
- PubMed ids linked to this entry: 15700959, 2039206, 9869560
